Trpv6 (MGI:MGI:1927259)
Organism: Mus musculus
Type: Gene Ontology causal activity model

Annotated activities:
- Trpv6 has calcium channel activity [direct assay: PMID 12077127]
- Trpv6 acts causally upstream of or within calcium ion transport [direct assay: PMID 12077127]
- Trpv6 acts causally upstream of or within calcium ion homeostasis [mutant phenotype: PMID 17129178]
- Trpv6 acts causally upstream of or within parathyroid hormone secretion [mutant phenotype: PMID 17129178]
Other statements:
- Trpv6 (located in membrane) [sequence similarity: PMID 12077127]